Organism: Homo sapiens

Regulation collected from pathway and interaction resources:
BIRC6+RPS27A complex activates [this gene product] [SIGNOR; PMID 34199813]
BIRC6+UBA52 complex activates [this gene product] [SIGNOR; PMID 34199813]
BIRC6+UBB complex activates [this gene product] [SIGNOR; PMID 34199813]
BIRC6+UBC complex activates [this gene product] [SIGNOR; PMID 34199813]
RPS27A+UBE2A complex activates [this gene product] [SIGNOR; PMID 34199813]
RPS27A+UBE2B complex activates [this gene product] [SIGNOR; PMID 34199813]
RPS27A+UBE2C complex activates [this gene product] [SIGNOR; PMID 34199813]
RPS27A+UBE2D1 complex activates [this gene product] [SIGNOR; PMID 34199813]
RPS27A+UBE2D2 complex activates [this gene product] [SIGNOR; PMID 34199813]
RPS27A+UBE2D3 complex activates [this gene product] [SIGNOR; PMID 34199813]
RPS27A+UBE2D4 complex activates [this gene product] [SIGNOR; PMID 34199813]
RPS27A+UBE2E1 complex activates [this gene product] [SIGNOR; PMID 34199813]
RPS27A+UBE2E2 complex activates [this gene product] [SIGNOR; PMID 34199813]
RPS27A+UBE2E3 complex activates [this gene product] [SIGNOR; PMID 34199813]
RPS27A+UBE2G1 complex activates [this gene product] [SIGNOR; PMID 34199813]
RPS27A+UBE2G2 complex activates [this gene product] [SIGNOR; PMID 34199813]
RPS27A+UBE2H complex activates [this gene product] [SIGNOR; PMID 34199813]
RPS27A+UBE2I complex activates [this gene product] [SIGNOR; PMID 34199813]
RPS27A+UBE2J1 complex activates [this gene product] [SIGNOR; PMID 34199813]
RPS27A+UBE2J2 complex activates [this gene product] [SIGNOR; PMID 34199813]
RPS27A+UBE2K complex activates [this gene product] [SIGNOR; PMID 34199813]
RPS27A+UBE2L3 complex activates [this gene product] [SIGNOR; PMID 34199813]
RPS27A+UBE2L5 complex activates [this gene product] [SIGNOR; PMID 34199813]
RPS27A+UBE2L6 complex activates [this gene product] [SIGNOR; PMID 34199813]
RPS27A+UBE2M complex activates [this gene product] [SIGNOR; PMID 34199813]
RPS27A+UBE2N complex activates [this gene product] [SIGNOR; PMID 34199813]
RPS27A+UBE2NL complex activates [this gene product] [SIGNOR; PMID 34199813]
RPS27A+UBE2Q1 complex activates [this gene product] [SIGNOR; PMID 34199813]
RPS27A+UBE2Q2 complex activates [this gene product] [SIGNOR; PMID 34199813]
RPS27A+UBE2R2 complex activates [this gene product] [SIGNOR; PMID 34199813]
RPS27A+UBE2S complex activates [this gene product] [SIGNOR; PMID 34199813]
RPS27A+UBE2T complex activates [this gene product] [SIGNOR; PMID 34199813]
RPS27A+UBE2U complex activates [this gene product] [SIGNOR; PMID 34199813]
RPS27A+UBE2V1 complex activates [this gene product] [SIGNOR; PMID 34199813]
RPS27A+UBE2V2 complex activates [this gene product] [SIGNOR; PMID 34199813]
RPS27A+UBE2W complex activates [this gene product] [SIGNOR; PMID 34199813]
RPS27A+UBE2Z complex activates [this gene product] [SIGNOR; PMID 34199813]
UBA52+UBE2A complex activates [this gene product] [SIGNOR; PMID 34199813]
UBA52+UBE2B complex activates [this gene product] [SIGNOR; PMID 34199813]
UBA52+UBE2C complex activates [this gene product] [SIGNOR; PMID 34199813]
UBA52+UBE2D1 complex activates [this gene product] [SIGNOR; PMID 34199813]
UBA52+UBE2D2 complex activates [this gene product] [SIGNOR; PMID 34199813]
UBA52+UBE2D3 complex activates [this gene product] [SIGNOR; PMID 34199813]
UBA52+UBE2D4 complex activates [this gene product] [SIGNOR; PMID 34199813]
UBA52+UBE2E1 complex activates [this gene product] [SIGNOR; PMID 34199813]
UBA52+UBE2E2 complex activates [this gene product] [SIGNOR; PMID 34199813]
UBA52+UBE2E3 complex activates [this gene product] [SIGNOR; PMID 34199813]
UBA52+UBE2G1 complex activates [this gene product] [SIGNOR; PMID 34199813]
UBA52+UBE2G2 complex activates [this gene product] [SIGNOR; PMID 34199813]
UBA52+UBE2H complex activates [this gene product] [SIGNOR; PMID 34199813]
UBA52+UBE2I complex activates [this gene product] [SIGNOR; PMID 34199813]
UBA52+UBE2J1 complex activates [this gene product] [SIGNOR; PMID 34199813]
UBA52+UBE2J2 complex activates [this gene product] [SIGNOR; PMID 34199813]
UBA52+UBE2K complex activates [this gene product] [SIGNOR; PMID 34199813]
UBA52+UBE2L3 complex activates [this gene product] [SIGNOR; PMID 34199813]
UBA52+UBE2L5 complex activates [this gene product] [SIGNOR; PMID 34199813]
UBA52+UBE2L6 complex activates [this gene product] [SIGNOR; PMID 34199813]
UBA52+UBE2M complex activates [this gene product] [SIGNOR; PMID 34199813]
UBA52+UBE2N complex activates [this gene product] [SIGNOR; PMID 34199813]
UBA52+UBE2NL complex activates [this gene product] [SIGNOR; PMID 34199813]
UBA52+UBE2Q1 complex activates [this gene product] [SIGNOR; PMID 34199813]
UBA52+UBE2Q2 complex activates [this gene product] [SIGNOR; PMID 34199813]
UBA52+UBE2R2 complex activates [this gene product] [SIGNOR; PMID 34199813]
UBA52+UBE2S complex activates [this gene product] [SIGNOR; PMID 34199813]
UBA52+UBE2T complex activates [this gene product] [SIGNOR; PMID 34199813]
UBA52+UBE2U complex activates [this gene product] [SIGNOR; PMID 34199813]
UBA52+UBE2V1 complex activates [this gene product] [SIGNOR; PMID 34199813]
UBA52+UBE2V2 complex activates [this gene product] [SIGNOR; PMID 34199813]
UBA52+UBE2W complex activates [this gene product] [SIGNOR; PMID 34199813]
UBA52+UBE2Z complex activates [this gene product] [SIGNOR; PMID 34199813]
UBB+UBE2A complex activates [this gene product] [SIGNOR; PMID 34199813]
UBB+UBE2B complex activates [this gene product] [SIGNOR; PMID 34199813]
UBB+UBE2C complex activates [this gene product] [SIGNOR; PMID 34199813]
UBB+UBE2D1 complex activates [this gene product] [SIGNOR; PMID 34199813]
UBB+UBE2D2 complex activates [this gene product] [SIGNOR; PMID 34199813]
UBB+UBE2D3 complex activates [this gene product] [SIGNOR; PMID 34199813]
UBB+UBE2D4 complex activates [this gene product] [SIGNOR; PMID 34199813]
UBB+UBE2E1 complex activates [this gene product] [SIGNOR; PMID 34199813]
UBB+UBE2E2 complex activates [this gene product] [SIGNOR; PMID 34199813]
UBB+UBE2E3 complex activates [this gene product] [SIGNOR; PMID 34199813]
UBB+UBE2G1 complex activates [this gene product] [SIGNOR; PMID 34199813]
UBB+UBE2G2 complex activates [this gene product] [SIGNOR; PMID 34199813]
UBB+UBE2H complex activates [this gene product] [SIGNOR; PMID 34199813]
UBB+UBE2I complex activates [this gene product] [SIGNOR; PMID 34199813]
UBB+UBE2J1 complex activates [this gene product] [SIGNOR; PMID 34199813]
UBB+UBE2J2 complex activates [this gene product] [SIGNOR; PMID 34199813]
UBB+UBE2K complex activates [this gene product] [SIGNOR; PMID 34199813]
UBB+UBE2L3 complex activates [this gene product] [SIGNOR; PMID 34199813]
UBB+UBE2L5 complex activates [this gene product] [SIGNOR; PMID 34199813]
UBB+UBE2L6 complex activates [this gene product] [SIGNOR; PMID 34199813]
UBB+UBE2M complex activates [this gene product] [SIGNOR; PMID 34199813]
UBB+UBE2N complex activates [this gene product] [SIGNOR; PMID 34199813]
UBB+UBE2NL complex activates [this gene product] [SIGNOR; PMID 34199813]
UBB+UBE2Q1 complex activates [this gene product] [SIGNOR; PMID 34199813]
UBB+UBE2Q2 complex activates [this gene product] [SIGNOR; PMID 34199813]
UBB+UBE2R2 complex activates [this gene product] [SIGNOR; PMID 34199813]
UBB+UBE2S complex activates [this gene product] [SIGNOR; PMID 34199813]
UBB+UBE2T complex activates [this gene product] [SIGNOR; PMID 34199813]
UBB+UBE2U complex activates [this gene product] [SIGNOR; PMID 34199813]
UBB+UBE2V1 complex activates [this gene product] [SIGNOR; PMID 34199813]
UBB+UBE2V2 complex activates [this gene product] [SIGNOR; PMID 34199813]
UBB+UBE2W complex activates [this gene product] [SIGNOR; PMID 34199813]
UBB+UBE2Z complex activates [this gene product] [SIGNOR; PMID 34199813]
UBC+UBE2A complex activates [this gene product] [SIGNOR; PMID 34199813]
UBC+UBE2B complex activates [this gene product] [SIGNOR; PMID 34199813]
UBC+UBE2C complex activates [this gene product] [SIGNOR; PMID 34199813]
UBC+UBE2D1 complex activates [this gene product] [SIGNOR; PMID 34199813]
UBC+UBE2D2 complex activates [this gene product] [SIGNOR; PMID 34199813]
UBC+UBE2D3 complex activates [this gene product] [SIGNOR; PMID 34199813]
UBC+UBE2D4 complex activates [this gene product] [SIGNOR; PMID 34199813]
UBC+UBE2E1 complex activates [this gene product] [SIGNOR; PMID 34199813]
UBC+UBE2E2 complex activates [this gene product] [SIGNOR; PMID 34199813]
UBC+UBE2E3 complex activates [this gene product] [SIGNOR; PMID 34199813]
UBC+UBE2G1 complex activates [this gene product] [SIGNOR; PMID 34199813]
UBC+UBE2G2 complex activates [this gene product] [SIGNOR; PMID 34199813]
UBC+UBE2H complex activates [this gene product] [SIGNOR; PMID 34199813]
UBC+UBE2I complex activates [this gene product] [SIGNOR; PMID 34199813]
UBC+UBE2J1 complex activates [this gene product] [SIGNOR; PMID 34199813]
UBC+UBE2J2 complex activates [this gene product] [SIGNOR; PMID 34199813]
UBC+UBE2K complex activates [this gene product] [SIGNOR; PMID 34199813]
UBC+UBE2L3 complex activates [this gene product] [SIGNOR; PMID 34199813]
UBC+UBE2L5 complex activates [this gene product] [SIGNOR; PMID 34199813]
UBC+UBE2L6 complex activates [this gene product] [SIGNOR; PMID 34199813]
UBC+UBE2M complex activates [this gene product] [SIGNOR; PMID 34199813]
UBC+UBE2N complex activates [this gene product] [SIGNOR; PMID 34199813]
UBC+UBE2NL complex activates [this gene product] [SIGNOR; PMID 34199813]
UBC+UBE2Q1 complex activates [this gene product] [SIGNOR; PMID 34199813]
UBC+UBE2Q2 complex activates [this gene product] [SIGNOR; PMID 34199813]
UBC+UBE2R2 complex activates [this gene product] [SIGNOR; PMID 34199813]
UBC+UBE2S complex activates [this gene product] [SIGNOR; PMID 34199813]
UBC+UBE2T complex activates [this gene product] [SIGNOR; PMID 34199813]
UBC+UBE2U complex activates [this gene product] [SIGNOR; PMID 34199813]
UBC+UBE2V1 complex activates [this gene product] [SIGNOR; PMID 34199813]
UBC+UBE2V2 complex activates [this gene product] [SIGNOR; PMID 34199813]
UBC+UBE2W complex activates [this gene product] [SIGNOR; PMID 34199813]
UBC+UBE2Z complex activates [this gene product] [SIGNOR; PMID 34199813]
AR (Androgen receptor) regulates transcription of [this gene product] [HTRIdb; PMID 20610535]
FOXP3 (Forkhead box protein P3) regulates transcription of [this gene product] [HTRIdb; PMID 20554955]
Binding partners, no direction known: UBC [HINT, Lit-BM-17; PMID 17462600, 18819927]; UBE2D1 [HuRI, IntAct, SPIKE; PMID 19690564, 25416956, 31515488, 32296183]; UBE2D2 [HINT, HuRI, IntAct, Lit-BM-17, SPIKE; PMID 18819927, 23418353, 33139700, 35343654, 19690564, 32296183]; UBE2D3 [HuRI, IntAct, SPIKE; PMID 19690564, 25416956, 32296183]; UBE2D4 [HuRI, IntAct, SPIKE; PMID 19690564, 25416956, 31515488, 32296183]; UBE2E3 [HuRI, IntAct, SPIKE; PMID 19690564, 32296183]; UBE2I [BioGRID, HINT; PMID 28122985, 18819927]

Intercellular roles and location: intracellular

Target: RNF115
Identifier: Q9Y4L5
Protein name: E3 ubiquitin-protein ligase RNF115